A drug

Properties
- Formula: C29H32O13
- Exact mass: 588.1843
- Mol weight: 588.55

Efficacy
- Antineoplastic, Topoisomerase II inhibitor

Diseases
- Testicular tumors
- Small cell lung cancer

Targets
- TOP2

Class
- Antineoplastic
- DG01529  Topoisomerase inhibitor
- DG01527  Topoisomerase II inhibitor

The drug described above: Etoposide (JP19/USP/INN)
KEGG drug D00125
Also called: Vepesid (TN)

Classification
- Anatomical Therapeutic Chemical (ATC) classification > L ANTINEOPLASTIC AND IMMUNOMODULATING AGENTS > L01 ANTINEOPLASTIC AGENTS > L01C PLANT ALKALOIDS AND OTHER NATURAL PRODUCTS > L01CB Podophyllotoxin derivatives > L01CB01 Etoposide
- USP drug classification > Antineoplastics > Molecular Target Inhibitors > Topoisomerase Inhibitors > Etoposide
- Therapeutic category of drugs in Japan > 4  Agents affecting cellular function > 42  Antineoplastics > 424  Plant extract preparations > 4240  Plant extract preparations
- Drug groups > Antineoplastic > DG01529  Topoisomerase inhibitor > DG01527  Topoisomerase II inhibitor > DG00693  Etoposide
- Target-based classification of drugs > Enzymes > Isomerases (EC5) > DNA topoisomerase > TOP2
- Drugs listed in the Japanese Pharmacopoeia > Chemicals

Comment
- podophyllotoxin derivative
- Same as: C01576
- Therapeutic category: 4240
- ATC code: L01CB01
- Chemical structure group: DG00693
- Product (DG00693): D00125<JP/US> D04107<US>

Cross-references
- CAS: 33419-42-0
- PubChem: 7847193
- ChEBI: 4911
- PDB-CCD: EVP[PDBj]
- LigandBox: D00125
- J-GLOBAL: J3.178J
